MNXR96348: Butyraldehyde:ferredoxin oxidoreductase

Reaction: butanal + Ferredoxin (oxidized form 4:2) + H2O = Ferredoxin (reduced form 4:2) + butanoate
Not balanced or not checked.

The same reaction in each source database:
- BiGG BUTAFDOR (Butyraldehyde:ferredoxin oxidoreductase): Butyrate (n-C4:0) + 3 H+ + Ferredoxin (reduced form 4:2) = Butanal C4H8O + H2O H2O + Ferredoxin (oxidized form 4:2)
